Complex: Hsp110-Hsc70-Hsp25 complex
Organism: Mus musculus
Source: CORUM 5.0

Subunits:
1. Hspa8
2. Hspb1
3. Hsph1